Pathway figure: Metabolic Engineering of Shikimic Acid Biosynthesis Pathway for the Production of Shikimic Acid and Its Branched Products in Microorganisms: Advances and Prospects
Paper: Metabolic Engineering of Shikimic Acid Biosynthesis Pathway for the Production of Shikimic Acid and Its Branched Products in Microorganisms: Advances and Prospects. Sijia Wu, et al. Molecules. 2022 Aug;27(15):4779. PMC9332510, F3

Caption: Shikimic acid pathway and gallic acid and pyrogallol synthesis pathway. Dash line arrow, polystep reaction. 4-HBA, 4-hydroxybenzoic acid; GA, gallic acid; PCA, protocatechuic acid. Genes and coded enzymes: aroB, DHQ synthase; aroD, DHQ dehydratase; aroF, DAHP synthase; aroY, PCA decarboxylase; aroZ, DHS dehydratase; pobA*, p-hydroxybenzoate hydroxylase; pdc, 3,4-dihydroxybenzoic acid decarboxylase; ubiC, native chorismate pyruvate lyase; Y385F/T294A pobA, p-hydroxybenzoate hydroxylase with Y385F and T294A mutations.
